Cobalamin regulon
Mycobacterium sp. JLS, RegPrecise 3

Biological process: Cobalamin biosynthesis
Effector: Adenosylcobalamin
Regulator family: RF00174
Regulog: Cobalamin - Mycobacteriaceae
Regulator type: RNA regulatory element
Size: 3 genes in 1 operons
Method: comparative genomics reconstruction; positions are relative to the first gene's start codon

Regulated operons:
Operon Mjls_5141-cbtA-phoE
  Element: AGGAATCTGGTGAGA... at -101 (score 25.1)
  Mjls_5141: Hypothetical protein
  cbtA (Mjls_5140): Predicted cobalt transporter CbtA
  phoE (Mjls_5139): Probable phosphoglycerate mutase
